Pathway figure: Effect of different preconditioning stimuli in the MSCs response
Paper: Mesenchymal Stromal Cell Secretome: Influencing Therapeutic Potential by Cellular Pre-conditioning. Joana R. Ferreira, et al. Front Immunol. 2018;9:2837. PMC6288292, F2
Text mining of the figure suggests these Homo sapiens genes: HGF, GDNF, MSC, TGFA, CXCR4, IL1B

Caption: The effect of different preconditioning stimuli in the MSCs response. Schematic representation of known effects of highly studied preconditioning factors—hypoxia (in blue), 3D culture (in blue), specific soluble factors (green), and inflammatory cytokines (red)—in the MSCs response. Blue pathway presents the effect of a hypoxic environment on the cells, which is mediated by specific signaling pathaways (Akt, ERK, p38MAPK) and culminates in the stimulation of the above signaled effects. Tridimensional culture is also represented in blue. MSCs preconditioning with specific soluble factors (SDF-1, TGF-α, and melatonin) seems to stimulate the same signaling pathways as a hypoxic environment and, thus, elicit the same general response from these cells. The use of inflammatory cytokines to influence the MSC response, as represented in red, besides promoting the specific above shown effects, also stimulates the production of factors that seem to be common to all the other preconditioning factors. The pathways that mediate this activity are still to be determined.
